MNXR118776: ginsenosidase type IV

Reaction: D-glucose (MNXM1364061) + a protopanaxatriol-type ginsenoside with no glycosidic modification at position 6 (MNXM148010) + monosaccharide (MNXM19454) = a protopanaxatriol-type ginsenoside with two glycosyl residues at position 6 (MNXM148011) + 2 H2O (WATER)
Not balanced or not checked.
EC numbers: 3.2.1.194 (ginsenosidase type IV)

The same reaction in each source database:
- MetaCyc RXN-14580: a protopanaxatriol-type ginsenoside with two glycosyl residues at position 6 + 2 H2O => a protopanaxatriol-type ginsenoside with no glycosidic modification at position 6 + a monosaccharide + D-glucopyranose
